2-quinoxaline-carboxamide-N-adamantan-1-yl
Homo sapiens, Comparative Toxicogenomics Database, MeSH C569355

Interactions in context:
- [2-quinoxaline-carboxamide-N-adamantan-1-yl binds to and results in decreased activity of CASR protein] inhibits the reaction [Nickel results in increased expression of ACTA2 mRNA] (PMID 19781536)
- [2-quinoxaline-carboxamide-N-adamantan-1-yl binds to and results in decreased activity of CASR protein] inhibits the reaction [Nickel results in increased abundance of Calcium] (PMID 19781536)
- [2-quinoxaline-carboxamide-N-adamantan-1-yl binds to and results in decreased activity of CASR protein] inhibits the reaction [Nickel results in increased expression of COL1A1 mRNA] (PMID 19781536)
- [2-quinoxaline-carboxamide-N-adamantan-1-yl binds to and results in decreased activity of CASR protein] inhibits the reaction [Nickel results in increased expression of ICAM1 mRNA] (PMID 19781536)
- [2-quinoxaline-carboxamide-N-adamantan-1-yl binds to and results in decreased activity of CASR protein] inhibits the reaction [Nickel results in increased expression of IL1B mRNA] (PMID 19781536)
- [2-quinoxaline-carboxamide-N-adamantan-1-yl binds to and results in decreased activity of CASR protein] inhibits the reaction [Nickel results in increased expression of TNF mRNA] (PMID 19781536)
- [2-quinoxaline-carboxamide-N-adamantan-1-yl binds to and results in decreased activity of CASR protein] which results in decreased susceptibility to Nickel (PMID 19781536)
